Equation: n isopentenyl diphosphate + (2E,6E)-farnesyl diphosphate = a di-trans,poly-cis-polyprenyl diphosphate + n diphosphate
Left side:
- n x isopentenyl diphosphate [isopentenyl diphosphate(3−)]: CHEBI:128769; formula C5H9O7P2, charge -3; SMILES C=C(C)CCOP(=O)([O-])OP(=O)([O-])[O-]
- (2E,6E)-farnesyl diphosphate [2-trans,6-trans-farnesyl diphosphate(3−)]: CHEBI:175763; formula C15H25O7P2, charge -3; SMILES CC(C)=CCC/C(C)=C/CC/C(C)=C/COP(=O)([O-])OP(=O)([O-])[O-]
Right side:
- a di-trans,poly-cis-polyprenyl diphosphate: POLYMER:19494; formula C20H33O7P2(C5H8)n-1, charge (-3)(0)n-1; polymer of CHEBI:136960
- n x diphosphate [diphosphate(3−)]: CHEBI:33019; formula HO7P2, charge -3; SMILES O=P([O-])([O-])OP(=O)([O-])O
Status: approved, chemically balanced.

Enzymes curated in Swiss-Prot (18 proteins, 12 organisms):
- Arabidopsis thaliana (Mouse-ear cress): DPS (O80458; experimental; PMID:10764783, PMID:10908715)
- Homo sapiens (Human): DHDDS (Q86SQ9; experimental; PMID:25066056, PMID:28842490, PMID:32817466, PMID:33077723); NUS1 (Q96E22; experimental; PMID:25066056, PMID:28842490, PMID:32817466)
- Saccharomyces cerevisiae (strain ATCC 204508 / S288c) (Baker's yeast): RER2 (P35196; experimental; PMID:25066056, PMID:9858571); SRT1 (Q03175; curator inference; PMID:25066056); NUS1 (Q12063; experimental; PMID:25066056)
- Schizosaccharomyces pombe (strain 972 / ATCC 24843) (Fission yeast): SPAC4D7.04c (O14171; experimental; PMID:25066056); nus1 (Q9Y7K8; experimental; PMID:25066056)
- Solanum lycopersicum (Tomato) (Lycopersicon esculentum): CPT3 (K7WCI9; physiological direction left-to-right; curator inference; PMID:23134568); CPT5 (K7X479; physiological direction left-to-right; experimental; PMID:23134568)
- Danio rerio (Zebrafish) (Brachydanio rerio): nus1 (Q6DHR8; by similarity)
- Mus musculus (Mouse): Dhdds (Q99KU1; by similarity); Nus1 (Q99LJ8; by similarity)
- Mycobacterium bovis (strain ATCC BAA-935 / AF2122/97): uppS (P60478)
- Mycobacterium leprae (strain TN): uppS (P38119)
- Mycobacterium tuberculosis (strain ATCC 25618 / H37Rv): uppS (P9WFF7)
- Mycobacterium tuberculosis (strain CDC 1551 / Oshkosh): uppS (P9WFF6)
- Mycolicibacterium smegmatis (strain ATCC 700084 / mc(2)155) (Mycobacterium smegmatis): uppS (A0R0S4)

Literature: PMID:17345630, PMID:11442630, PMID:9858571, PMID:25066056, PMID:10764783, PMID:10908715

Enzyme classification: EC 2.5.1.87, ditrans,polycis-polyprenyl diphosphate synthase [(2E,6E)-farnesyl diphosphate specific]
Gene Ontology function: GO:0045547 ditrans,polycis-polyprenyl diphosphate synthase [(2E,6E)-farnesyl diphosphate specific] activity
Cross-references: MetaCyc RXN-11963; KEGG R05556
Comment: Reaction for EC 2.5.1.87 (ditrans,polycis-polyprenyl diphosphate synthase [(2E,6E)-farnesyl diphosphate specific]), n = [10–55]
Rhea entry RHEA:53008.
